Organism: Arabidopsis thaliana
Assembly: Heterotetramer

Components:
- myo-inositol hexakisphosphate (CHEBI:17401), 1 copy
- zinc(2+) (CHEBI:29105), 3 copies
- ASK6 (SKP1-like protein 6, UniProt Q1PEF6), 1 copy
- TIR1 (Protein TRANSPORT INHIBITOR RESPONSE 1, UniProt Q570C0), 1 copy
- RBX1B (RING-box protein 1b, UniProt Q9M2B0), 1 copy
- CUL2 (Cullin-2, UniProt Q9SRZ0), 1 copy

Ligands: indole-3-acetic acid (IAA) (CHEBI:16411)
EC: 2.3.2.27
Evidence: biological system reconstruction evidence based on inference from background scientific knowledge used in manual assertion (ECO:0005547)
References: PMID 21554755, PMID 17410169

Complex: SCF(TIR1) ubiquitin ligase complex, variant CUL2-RBX1B-ASK6
Complex Portal accession: CPX-1583
Also called: CRL1 complex; Cullin-RING Ligase 1 complex; Cullin-RING ubiquitin Ligase 1 complex; Cullin-Really Interesting New Gene E3 Ligase 1; Cullin-RING E3 ubiquitin ligase 1; SCF-TIR1 ubiquitin-ligase complex

SCF-TIR1 is a member of the SCF (Skp1-Cullin-F-box) E3 ubiquitin ligase family, which catalyse the last step of ubiquitination cascade, promoting transfer of ubiquitin from an E2 enzyme to form a covalent bond with a substrate lysine. It perceives auxin signal and degrades Aux/IAA transcription repressors.

Properties: CUL2 is elongated and functions as a scaffold in the complex. ASK6 binds to the N-terminal region of CUL2 and acts as an adapter recruiting the F-box protein TIR1 which binds to indole-3-acetic acid (IAA) and the substrate, Aux/IAA transcription repressors. RBX1B binds to the C-terminal cullin-homology domain of CUL2 and recruits E2 enzyme. The leucine-rich repeat domain of TIR1 contains an inositol hexakisphosphate co-factor and recognizes auxin and the Aux/IAA polypeptide substrate through a single surface pocket. Anchored to the base of the TIR1 pocket, auxin binds to a partially promiscuous site. Docked on top of auxin, the Aux/IAA substrate peptide occupies the rest of the TIR1 pocket and completely encloses the hormone-binding site. By filling in a hydrophobic cavity at the protein interface, auxin enhances the TIR1-substrate interactions by acting as a molecular glue.

Gene Ontology: response to auxin (GO:0009733); SCF ubiquitin ligase complex (GO:0019005); auxin-activated signaling pathway (GO:0009734)